Target: PRCC
Organism: Homo sapiens
Identifier: Q92733
Protein name: Proline-rich protein PRCC

Regulation collected from pathway and interaction resources:
1. ATR (Serine/threonine-protein kinase ATR) acts on PRCC [SPIKE; PMID 18077418]
2. MYC (Myc proto-oncogene protein) activates PRCC [SPIKE; PMID 17093053]

Intercellular roles and location: extracellular, intracellular